Possible Homo sapiens genes, matched automatically to the figure's text: F2, ADA, GLA

Caption: Pancreatitis inducing agents, such as fatty acid/ethanol metabolite palmitoleic acid (POA) impair metabolism, most notably mitochondrial function, leading to ATP depletion and inhibition of Ca2+ clearance pathways, such as the plasma membrane Ca2+ ATPase (PMCA), leading to cytotoxic Ca2+ overload. The net effect of ATP depletion and cytotoxic Ca2+ overload is rapid necrotic cell death, a major hallmark of acute pancreatitis. Insulin binding to the insulin receptor leads to the downstream activation of the PI3K/Akt signalling pathway and the direct Akt-mediated phosphorylation and activation of the key glycolytic enzyme, phosphofructokinase fructose bisphosphatase-2 (PFKFB2). This leads to the production of the key glycolytic metabolite fructose 2,6-bisphosphate, which is an allosteric activator of the rate limiting phosphofructokinase-1 (PFK1), which in turn drives glycolytic flux and thus glycolytic ATP production and supply to the PMCA. This appears to be sufficient to maintain acinar cell ATP and prevent inhibition of the PMCA, even in the face of impaired mitochondrial function, thereby protecting against necrotic cell death and the self-perpetuating tissue injury and spiralling inflammatory response characteristic of acute pancreatitis. During diabetes (Ins2Akita mice) and in PACIRKO mice, this endogenous insulin protection is abolished, leading to more severe acute pancreatitis. Moreover, exogenous insulin administration, using the hyperinsulinaemic euglycaemic clamp to infuse high dose insulin while maintaining close glucose control, ameliorates or protects against further pancreatic injury suggesting a potential therapy for severe acute pancreatitis.
Paper: Insulin protects acinar cells during pancreatitis by preserving glycolytic ATP supply to calcium pumps. Jason I. E. Bruce, et al. Nat Commun. 2021;12:4386. PMC8289871, F10
Pathway figure: Cartoon depicting the putative molecular mechanism for insulin protection of pancreatic acinar cells during acute pancreatitis
